Relations of Homo sapiens SBNO2 in Comparative Toxicogenomics Database, through Pathway Commons
Pathway Commons computed the links between genes from records about chemicals. Many just mean that two genes share a chemical or a treatment in the cited papers.

SBNO2 has its state changed by AQP7 [PMID 11972053, 32406909]; AQP9 [PMID 11972053, 19341753, 32406909]; AS3MT [PMID 28537708, 32406909]; CTSL [PMID 23968587, 32406909]; GSTO1 [PMID 16930657, 32406909]; PNP [PMID 12928150, 19248796, 32406909]; SLCO1B1 [PMID 16479312, 32406909].
SBNO2 is affected by 17beta-estradiol [PMID 23019147]; 4,4'-sulfonyldiphenol [PMID 31601247]; Aflatoxin B2 alpha [PMID 30157460]; Arsenic [PMID 25304211]; FR900359 [PMID 37730182]; N(alpha)-methyl-L-tryptophan [PMID 31054353]; acrylamide [PMID 32763439]; aflatoxin B1 [PMID 30157460]; all-trans-retinoic acid [PMID 33167477]; aripiprazole [PMID 31476115]; aristolochic acid A [PMID 33212167]; arsenite(3-) [PMID 32406909]; benzo[a]pyrene [PMID 27901495, 30157460]; bisphenol A [PMID 31601247]; bisphenol F [PMID 31601247]; cyclosporin A [PMID 25562108]; diazinon [PMID 22964155]; dicrotophos [PMID 28302478]; fulvestrant [PMID 31601247]; methotrexate [PMID 24449571]; nickel atom [PMID 24768652, 25583101]; ozone [PMID 31476115, 35430440]; sunitinib [PMID 31533062]; valproic acid [PMID 29154799]; zoledronic acid [PMID 28871336].
SBNO2 is in a complex with G3BP1.